Disease: Familial idiopathic basal ganglia calcification
KEGG disease H01574
Also called: Bilateral striopallidodentate calcinosis (BSPDC); Fahr disease
Category: Nervous system disease

Familial idiopathic basal ganglia calcification (IBGC), also known as Fahr disease, is an inherited neurological disorder characterized by symmetrical calcification of cerebral structures lacking known metabolic causes such as calcium or phosphorus homeostasis disorders. Currently, autosomal dominant and recessive causative genes have been identified.

[Genes]
(IBGC1) SLC20A2 (solute carrier family 20 member 2)
(IBGC4) PDGFRB (platelet derived growth factor receptor beta)
(IBGC5) PDGFB (platelet derived growth factor subunit B)
(IBGC6) XPR1 (xenotropic and polytropic retrovirus receptor 1)
(IBGC7) MYORG (myogenesis regulating glycosidase)
(IBGC8) JAM2 (junctional adhesion molecule 2)
(IBGC9) NAA60 (N-alpha-acetyltransferase 60, NatF catalytic subunit)
(IBGC10) CMPK2 (cytidine/uridine monophosphate kinase 2)
(IBGC11) RRP12 (ribosomal RNA processing 12 homolog)

[Pathways]
IGSF CAM signaling (hsa04517)

[Networks]
IgSF CAM signaling (nt06546)

[Classification]
Human diseases in ICD-11 classification > 08 Diseases of the nervous system > Movement disorders > 8A00  Parkinsonism
Pathway-based classification of diseases > Cellular processes > nt06546  IgSF CAM signaling

[Cross-references]
ICD-11: 8A00.1Y
MeSH: C536275 C537657 C536276
OMIM: 213600 615007 615483 616413 618317 618824 620786 621018 621452

[References]
Wang C et al. Mutations in SLC20A2 link familial idiopathic basal ganglia calcification with phosphate homeostasis. Nat Genet 44:254-6 (2012) PMID:22327515 [IBGC1]
Nicolas G et al. Mutation of the PDGFRB gene as a cause of idiopathic basal ganglia calcification. Neurology 80:181-7 (2013) PMID:23255827 [IBGC4]
Keller A et al. Mutations in the gene encoding PDGF-B cause brain calcifications in humans and mice. Nat Genet 45:1077-82 (2013) PMID:23913003 [IBGC5]
Legati A et al. Mutations in XPR1 cause primary familial brain calcification associated with altered phosphate export. Nat Genet 47:579-81 (2015) PMID:25938945 [IBGC6]
Arkadir D et al. MYORG is associated with recessive primary familial brain calcification. Ann Clin Transl Neurol 6:106-113 (2019) PMID:30656188 [IBGC7]
Schottlaender LV et al. Bi-allelic JAM2 Variants Lead to Early-Onset Recessive Primary Familial Brain Calcification. Am J Hum Genet 106:412-421 (2020) PMID:32142645 [IBGC8]
Chelban V et al. Biallelic NAA60 variants with impaired n-terminal acetylation capacity cause autosomal recessive primary familial brain calcifications. Nat Commun 15:2269 (2024) PMID:38480682 [IBGC9]
Zhao M et al. Loss of function of CMPK2 causes mitochondria deficiency and brain calcification. Cell Discov 8:128 (2022) PMID:36443312 [IBGC10]
Monfrini E et al. RRP12 Variants Are Associated With Autosomal Recessive Brain Calcifications. Mov Disord 40:2792-2803 (2025) PMID:41059649 [IBGC11]
